Pathway figure: Intersection network of the miRNA target pathway network
Paper: Effects of statin on circulating microRNAome and predicted function regulatory network in patients with unstable angina. Jingjin Li, et al. BMC Med Genomics. 2015;8:12. PMC4364658, F4

Caption: Intersection network of the miRNA target pathway network. The illustrated network was generated from the data of the miRNA target pathways in coronary atherosclerotic plaque, ruptured coronary plaque, carotid plaque and advanced carotid plaque. A. The network showed that the whole blood miRNA targeted Signaling by Rho GTPases and Hemostasis in the four atherosclerotic lesion. B. The network showed that the plasma miRNA targeted Signaling by Hemostasis and Rho GTPases in four atherosclerotic lesions.
